Rho-related GTP-binding protein RhoJ (gene RHOJ, UniProt Q9H4E5, HMDBP08552, locus 14q23.2); also called Ras-like protein family member 7B, Tc10-like GTP-binding protein

Organism: Homo sapiens
EC: 3.6.5.2
Location: Cell membrane; Lipid-anchor; Cytoplasmic side (Potential)
General function: Involved in GTP binding
Specific function: GTP-binding protein with GTPase activity. Elicits the formation of F-actin-rich structures in fibroblasts and is involved in the regulation of cell morphology
Domains: Ras (PF00071)

Associated metabolites
Guanosine triphosphate

Gene Ontology
Component: cell part; intracellular
Function: gtp binding; guanyl ribonucleotide binding; guanyl nucleotide binding; purine nucleotide binding; binding; nucleotide binding
Process: signal transduction; regulation of cellular process; regulation of biological process; biological regulation; intracellular signal transduction; small gtpase mediated signal transduction

References
PMID 14702039, PMID 15489334, PMID 19690332, PMID 10967094